RHEA:83651: deacetylisoipecoside + S-adenosyl-L-methionine = 7-O-methyldeacetylisoipecoside + S-adenosyl-L-homocysteine + H(+)

Left side:
- deacetylisoipecoside [deacetylisoipecoside(1+)]: CHEBI:58091; formula C25H34NO11, charge 1; SMILES C=C[C@H]1[C@H](O[C@@H]2O[C@H](CO)[C@@H](O)[C@H](O)[C@H]2O)OC=C(C(=O)OC)[C@H]1C[C@@H]1[NH2+]CCc2cc(O)c(O)cc21
- S-adenosyl-L-methionine [S-adenosyl-L-methionine zwitterion]: CHEBI:59789; formula C15H23N6O5S, charge 1; SMILES C[S+](CC[C@H]([NH3+])C(=O)[O-])C[C@H]1O[C@@H](n2cnc3c(N)ncnc32)[C@H](O)[C@@H]1O
Right side:
- 7-O-methyldeacetylisoipecoside [7-O-methyldeacetylisoipecoside(1+)]: CHEBI:231626; formula C26H36NO11, charge 1; SMILES C=C[C@H]1[C@H](O[C@@H]2O[C@H](CO)[C@@H](O)[C@H](O)[C@H]2O)OC=C(C(=O)OC)[C@H]1C[C@@H]1[NH2+]CCc2cc(O)c(OC)cc21
- S-adenosyl-L-homocysteine [S-adenosyl-L-homocysteine zwitterion]: CHEBI:57856; formula C14H20N6O5S, charge 0; SMILES Nc1ncnc2c1ncn2[C@@H]1O[C@H](CSCC[C@H]([NH3+])C(=O)[O-])[C@@H](O)[C@H]1O
- H(+) [hydron]: CHEBI:15378; formula H, charge 1; SMILES [H+]
Reaction SMILES (left to right): [H][C@]1(C=C)[C@H](O[C@@H]2O[C@H](CO)[C@@H](O)[C@H](O)[C@H]2O)OC=C(C(=O)OC)[C@@]1([H])C[C@]1([H])[NH2+]CCC2=C1C=C(O)C(O)=C2.C[S+](CC[C@H]([NH3+])C(=O)[O-])C[C@H]1O[C@@H](N2C=NC3=C2N=CN=C3N)[C@H](O)[C@@H]1O>>[H][C@]1(C=C)[C@H](O[C@@H]2O[C@H](CO)[C@@H](O)[C@H](O)[C@H]2O)OC=C(C(=O)OC)[C@@]1([H])C[C@]1([H])[NH2+]CCC2=C1C=C(OC)C(O)=C2.NC1=NC=NC2=C1N=CN2[C@@H]1O[C@H](CSCC[C@H]([NH3+])C(=O)[O-])[C@@H](O)[C@H]1O.[H+]
Status: approved, chemically balanced.

Enzymes curated in Swiss-Prot (1 proteins, 1 organisms):
- Carapichea ipecacuanha (Ipecac) (Callicocca ipecacuanha): OMT2, 7'-O-demethylcephaeline 7'-O-methyltransferase IpeOMT2 (D3KY99; physiological direction left-to-right; experimental; PMID:20061395)

Literature: PMID:20061395
